OptFlux repository model iWV1314: Transport, mitochondrial membrane
Organism: an organism that the file does not name
59 reactions and 9 genes.

- oxygen [cytosol] <-> oxygen [mitochondria]. O2 mitochondrial membrane transport, no gene assigned.
- H2O_H2O [cytosol] <-> H2O_H2O [mitochondria]. H2O mitochondrial membrane transport, no gene assigned.
- CO2_CO2 [cytosol] <-> CO2_CO2 [mitochondria]. CO2 mitochondrial membrane transport, no gene assigned.
- propionate_C3H6O2 [cytosol] <-> propionate_C3H6O2 [mitochondria]. Propanoate mitochondria membrane transporter, no gene assigned.
- dihydrofolate_C19H21N7O6 [cytosol] <-> dihydrofolate_C19H21N7O6 [mitochondria]. Dihydrofolate mitochondrial membrane transport, no gene assigned.
- (S)-3-hydroxy-3-methylglutaryl-CoA_C27H44N7O20P3S [cytosol] <-> (S)-3-hydroxy-3-methylglutaryl-CoA_C27H44N7O20P3S [mitochondria]. (S)-3-Hydroxy-3-methylglutaryl-CoA mitochondrial membrane transport, no gene assigned.
- L-leucine_C6H13NO2 [mitochondria] <-> L-leucine_C6H13NO2 [cytosol]. Leucine mitochondrial membrane transport, no gene assigned.
- L-citrulline_C6H13N3O3 [mitochondria] <-> L-citrulline_C6H13N3O3 [cytosol]. Citrulline mitochondrial membrane transport, no gene assigned.
- FAD_C27H33N9O15P2 [cytosol] + FMN_C17H21N4O9P [mitochondria] -> FMN_C17H21N4O9P [cytosol] + FAD_C27H33N9O15P2 [mitochondria]. FAD transport protein, no gene assigned.
- L-serine_C3H7NO3 [mitochondria] <-> L-serine_C3H7NO3 [cytosol]. Serine mitochondrial membrane transport, no gene assigned.
- glycine_C2H5NO2 [mitochondria] <-> glycine_C2H5NO2 [cytosol]. Glycine mitochondrial membrane transport, no gene assigned.
- L-valine_C5H11NO2 [mitochondria] <-> L-valine_C5H11NO2 [cytosol]. Valine mitochondrial membrane transport, no gene assigned.
- L-isoleucine_C6H13NO2 [mitochondria] <-> L-isoleucine_C6H13NO2 [cytosol]. Isoleucine mitochondrial membrane transport, no gene assigned.
- L-glutamate_C5H9NO4 [cytosol] <-> L-glutamate_C5H9NO4 [mitochondria]. Glutamate carrier, no gene assigned.
- S-adenosyl-L-homocysteine_C14H20N6O5S [cytosol] <-> S-adenosyl-L-homocysteine_C14H20N6O5S [mitochondria]. S-Adenosyl-L-homocysteine mitochondrial membrane transport, no gene assigned.
- S-adenosyl-L-methionine_C15H22N6O5S [cytosol] <-> S-adenosyl-L-methionine_C15H22N6O5S [mitochondria]. S-Adenosyl-L-methionine mitochondrial membrane transport, no gene assigned.
- 5,10-methylenetetrahydrofolate_C20H23N7O6 [cytosol] <-> 5,10-methylenetetrahydrofolate_C20H23N7O6 [mitochondria]. 5,10-Methylenetetrahydrofolate mitochondrial membrane transport, no gene assigned.
- tetrahydrofolate_C19H23N7O6 [cytosol] <-> tetrahydrofolate_C19H23N7O6 [mitochondria]. Tetrahydrofolate mitochondrial membrane transport, no gene assigned.
- 10-formyltetrahydrofolate_C20H23N7O7 [cytosol] <-> 10-formyltetrahydrofolate_C20H23N7O7 [mitochondria]. Formyltetrahydrofolate mitochondrial membrane transport, no gene assigned.
- (S)-dihydroorotate_C5H6N2O4 [mitochondria] <-> (S)-dihydroorotate_C5H6N2O4 [cytosol]. Dihydroorotate mitochondrial membrane transport, no gene assigned.
- orotate_C5H4N2O4 [mitochondria] <-> orotate_C5H4N2O4 [cytosol]. Orotate mitochondrial membrane transport, no gene assigned.
- L-kynurenine_C10H12N2O3 [mitochondria] <-> L-kynurenine_C10H12N2O3 [cytosol]. L-Kynurenine mitochondrial membrane transport, no gene assigned.
- 3-hydroxykynurenine_C10H12N2O4 [mitochondria] <-> 3-hydroxykynurenine_C10H12N2O4 [cytosol]. 3-Hydroxykynurenine mitochondrial membrane transport, no gene assigned.
- (2S)-2-isopropyl-3-oxosuccinate_C7H10O5 [mitochondria] <-> (2S)-2-isopropyl-3-oxosuccinate_C7H10O5 [cytosol]. 3-Carboxy-4-methyl-2-oxopentanoate mitochondrial membrane transport, no gene assigned.
- carbamoyl phosphate_CH4NO5P [mitochondria] <-> carbamoyl phosphate_CH4NO5P [cytosol]. Carbamoyl phosphate mitochondrial membrane transport, no gene assigned.
- L-threonine_C4H9NO3 [mitochondria] <-> L-threonine_C4H9NO3 [cytosol]. Mitochondrial L-Threonine carrier, no gene assigned.
- phosphatidate_C5H7O8PR2 [cytosol] -> phosphatidate_C5H7O8PR2 [mitochondria]. Phosphatidate mitochondrial membrane transport, no gene assigned.
- (R)-3-methyl-2-oxobutanoate_C5H8O3 [cytosol] <-> (R)-3-methyl-2-oxobutanoate_C5H8O3 [mitochondria]. Mitochondrial 2-Oxoisovalerate carrier, no gene assigned.
- 2-isopropylmalate_C7H12O5 [cytosol] <-> 2-isopropylmalate_C7H12O5 [mitochondria]. Mitochondrial 2-Isopropylmalate carrier, no gene assigned.
- 2-keto-3-methyl-valerate [cytosol] <-> 2-keto-3-methyl-valerate [mitochondria]. Mitochondrial 2-keto-3-methyl-valerate carrier, no gene assigned.
- NH3_H3N [cytosol] <-> NH3_H3N [mitochondria]. NH3 mitochondrial membrane transport, no gene assigned.
- L-ornithine_C5H12N2O2 [cytosol] <-> L-ornithine_C5H12N2O2 [mitochondria]. Mitochondrial ornithine carrier, no gene assigned.
- isocitrate_C6H8O7 [mitochondria] <-> isocitrate_C6H8O7 [cytosol]. Isocitrate mitochondrial membrane transport, no gene assigned.
- citrate_C6H8O7 [cytosol] + isocitrate_C6H8O7 [mitochondria] <-> isocitrate_C6H8O7 [cytosol] + citrate_C6H8O7 [mitochondria]. Citrate transport protein, encoded by AO090020000012.
- phosphoenolpyruvate_C3H5O6P [mitochondria] + citrate_C6H8O7 [cytosol] <-> phosphoenolpyruvate_C3H5O6P [cytosol] + citrate_C6H8O7 [mitochondria]. Citrate transport protein, encoded by AO090020000012.
- (S)-malate_C4H6O5 [mitochondria] + citrate_C6H8O7 [cytosol] <-> (S)-malate_C4H6O5 [cytosol] + citrate_C6H8O7 [mitochondria]. Citrate transport protein, encoded by AO090020000012.
- citrate_C6H8O7 [mitochondria] <-> citrate_C6H8O7 [cytosol]. Citrate mitochondrial membrane transport, no gene assigned.
- (S)-malate_C4H6O5 [cytosol] + citrate_C6H8O7 [mitochondria] -> (S)-malate_C4H6O5 [mitochondria] + citrate_C6H8O7 [cytosol]. Citrate/malate mitochondrial membrane transport, no gene assigned.
- (S)-malate_C4H6O5 [mitochondria] <-> (S)-malate_C4H6O5 [cytosol]. Malate mitochondrial membrane transport, no gene assigned.
- succinate_C4H6O4 [mitochondria] + (S)-malate_C4H6O5 [cytosol] <-> (S)-malate_C4H6O5 [mitochondria] + succinate_C4H6O4 [cytosol]. Dicarboxylate carrier, encoded by AO090026000334.
- phosphate_H3O4P [mitochondria] + (S)-malate_C4H6O5 [cytosol] <-> phosphate_H3O4P [cytosol] + (S)-malate_C4H6O5 [mitochondria]. Dicarboxylate carrier, encoded by AO090026000334.
- ATP_C10H16N5O13P3 [mitochondria] + phosphate_H3O4P [cytosol] + ADP_C10H15N5O10P2 [cytosol] -> ADP_C10H15N5O10P2 [mitochondria] + phosphate_H3O4P [mitochondria] + ATP_C10H16N5O13P3 [cytosol] + hydrogen_H2 [mitochondria]. Mitochondrial ADP/ATP carrier proteins, encoded by AO090009000405.
- phosphate_H3O4P [cytosol] <-> phosphate_H3O4P [mitochondria]. Mitochondrial phosphate carrier, encoded by AO090005001430.
- phosphate_H3O4P [cytosol] <-> phosphate_H3O4P [mitochondria]. Mitochondrial phosphate carrier, encoded by AO090026000437.
- phosphate_H3O4P [cytosol] <-> phosphate_H3O4P [mitochondria]. Mitochondrial phosphate carrier, encoded by AO090005001192.
- phosphate_H3O4P [cytosol] <-> phosphate_H3O4P [mitochondria]. Mitochondrial phosphate carrier, encoded by AO090120000053.
- phosphate_H3O4P [mitochondria] + succinate_C4H6O4 [cytosol] -> succinate_C4H6O4 [mitochondria] + phosphate_H3O4P [cytosol]. Dicarboxylate carrier, encoded by AO090026000334.
- succinate_C4H6O4 [mitochondria] <-> succinate_C4H6O4 [cytosol]. Succinate mitochondrial membrane transport, no gene assigned.
- succinate_C4H6O4 [cytosol] + fumarate_C4H4O4 [mitochondria] -> succinate_C4H6O4 [mitochondria] + fumarate_C4H4O4 [cytosol]. Succinate/fumarate antiporter, encoded by AO090102000125.
- fumarate_C4H4O4 [mitochondria] <-> fumarate_C4H4O4 [cytosol]. Fumarate mitochondrial membrane transport, no gene assigned.
- (S)-malate_C4H6O5 [cytosol] + isocitrate_C6H8O7 [mitochondria] -> isocitrate_C6H8O7 [cytosol] + (S)-malate_C4H6O5 [mitochondria]. Isocitrate/malate mitochondrial membrane transport, no gene assigned.
- oxaloacetate_C4H4O5 [cytosol] <-> oxaloacetate_C4H4O5 [mitochondria]. Mitochondrial oxaloacetate carrier, encoded by AO090120000354.
- 2-oxoglutarate_C5H6O5 [mitochondria] <-> 2-oxoglutarate_C5H6O5 [cytosol]. 2-oxoglutarate mitochondrial membrane transport, no gene assigned.
- 5,10-methenyltetrahydrofolate_C20H21N7O6 [mitochondria] <-> 5,10-methenyltetrahydrofolate_C20H21N7O6 [cytosol]. 5,10-Methenyltetrahydrofolate mitochondrial membrane transport, no gene assigned.
- ethanol_C2H6O [cytosol] <-> ethanol_C2H6O [mitochondria]. Ethanol mitochondrial membrane transport, no gene assigned.
- acetate_C2H4O2 [cytosol] <-> acetate_C2H4O2 [mitochondria]. Acetate mitochondrial membrane transport, no gene assigned.
- acetaldehyde_C2H4O [cytosol] <-> acetaldehyde_C2H4O [mitochondria]. Acetaldehyde mitochondrial membrane transport, no gene assigned.
- formate_CH2O2 [cytosol] <-> formate_CH2O2 [mitochondria]. Formate mitochondrial membrane transport, no gene assigned.
- pyruvate_C3H4O3 [cytosol] -> pyruvate_C3H4O3 [mitochondria]. Mitochondrial pyruvate carrier, no gene assigned.